Complex: DAD1-DDOST-RPN1-RPN2 complex
Organism: Canis lupus familiaris
Source: CORUM 5.0

Subunits:
- DAD1
- DDOST
- RPN1
- RPN2